Arginine and proline metabolism in Ligilactobacillus salivarius DSM 20555 = ATCC 11741
Subsystem of Koduru2022 - Lactobacillus salivarius ATCC 11741 (BioModels MODEL2210190008), a genome-scale metabolic model of Ligilactobacillus salivarius DSM 20555 = ATCC 11741. It holds 10 reactions and 10 genes.

- N(omega)-(L-Arginino)succinate <-> L-Arginine + Fumarate in the cytoplasm. argininosuccinate lyase (EC 4.3.2.1), encoded by COBRAProtein65 [HMPREF0545_RS02200].
- ATP + L-Glutamate -> ADP + L-Glutamate 5-phosphate in the cytoplasm. glutamate 5-kinase (EC 2.7.2.11), encoded by COBRAProtein245 [HMPREF0545_RS07490].
- L-Glutamate 5-phosphate + H+ + NADPH -> L-Glutamate 5-semialdehyde + NADP+ + Phosphate in the cytoplasm. glutamate-5-semialdehyde dehydrogenase (EC 1.2.1.41), encoded by COBRAProtein195 [HMPREF0545_RS07495].
- L-Glutamate 5-semialdehyde <-> 1-Pyrroline-5-carboxylate + H2O + H+ in the cytoplasm. L-glutamate 5-semialdehyde dehydratase (spontaneous) (EC 4.2.1.19), no gene assigned.
- 1-Pyrroline-5-carboxylate + 2 H+ + NADPH -> NADP+ + L-Proline in the cytoplasm. pyrroline-5-carboxylate reductase (EC 1.5.1.2), encoded by COBRAProtein348 [HMPREF0545_RS06285].
- 1-Pyrroline-5-carboxylate + 2 H+ + NADH -> NAD+ + L-Proline in the cytoplasm. L-Proline:NAD+ 5-oxidoreductase (EC 1.5.1.2), encoded by COBRAProtein348 [HMPREF0545_RS06285].
- N2-Acetyl-L-ornithine + Carbamoyl phosphate -> N-acetylcitrulline + Diphosphate in the cytoplasm. carbamoyl phosphate N2 acetyl L ornithine carbamoyltransferase (EC 2.1.3.9), encoded by COBRAProtein458 [HMPREF0545_RS01325].
- N2-Acetyl-L-ornithine + H2O -> Acetate + L-Ornithine in the cytoplasm. N2 Acetyl L ornithine amidohydrolase (EC 3.5.1.16), encoded by COBRAProtein441 [HMPREF0545_RS08230] or COBRAProtein509 [HMPREF0545_RS06655].
- H+ + L-Ornithine -> CO2 + Putrescine in the cytoplasm. L ornithine carboxy lyase putrescine forming (EC 4.1.1.17), encoded by COBRAProtein496 [HMPREF0545_RS06680] or COBRAProtein142 [HMPREF0545_RS05060].
- L-Ornithine -> H+ + Ammonia + L-Proline in the cytoplasm. ornithine cyclodeaminase (EC 4.3.1.12), encoded by COBRAProtein549 [HMPREF0545_RS09520].